DHA, NPD1, and BAPP-derived AB peptide signaling circuits in homeostatic aging and in AD
Docosahexaenoic Acid and the Aging Brain. Walter J. Lukiw, et al. J Nutr. 2008 Dec;138(12):2510-2514. PMC2666388, F1

DHA, NPD1, and βAPP-derived Aβ peptide signaling circuits in homeostatic aging and in AD. DHA and NPD1 act as PLA2- and 15-LOX-mediated neuroprotectants in the βAPP-sAPPα-Aβ peptide signaling pathway. Free DHA is liberated from membrane-bound stores via the action of a highly regulated membrane-associated PLA2 that may be subsequently converted into a potent neurotrophic NPD1 through an enzyme-mediated lipoxygenation via 15-LOX-1 or 15-LOX-like activities. NPD1 has been shown to convey multiple neuroprotective effects including induction of antiapoptotic Bcl-2 proteins, inhibition in the expression of proapoptotic Bcl-2 proteins, and suppression of inflammatory gene expression. Various ROS are more abundant in AD than in control brain, suggesting a possible role for oxidation-related decrease in protein function in processes such as depletion of the cellular redox balance, loss of specific protein function, interference with the cell cycle, and abnormal clearance of proteins and neurodegeneration leading ultimately to neuronal death. Nonenzymatic oxidation of free DHA results in the formation of neuroprostanes, a class of peroxidized lipids that further support oxidative stress, neuronal dysfunction, and apoptosis. Nonenzymatic reactions may be quenched by specific antioxidants and free radical scavengers, indicating that the redox state of brain cells has bearing on neurotrophic or oxidative-neurotoxic pathways for DHA. Enriched within neuronal plasma and endoplasmic membranes, the integral βAPP gives rise to sAPPα via an α-secretase/ADAM (a disintegrin and metalloprotease) 10-mediated pathway that is nonamyloidogenic and neurotrophic and whose synthesis is supported by free DHA and NPD1 (upper pathways). The βAPP membrane-integral sorting receptor sortilin-1 (SORL1), when proximal to βAPP, has direct effects on βAPP trafficking, and decreased abundance of SORL1, or βAPP-SORL1 dissociation, is coupled to activation of the amyloidogenic pathway from βAPP and the increased generation and secretion of Aβ peptides (lower pathways) (–). SORL-1 further interacts with the type E apolipoprotein (ApoE), a major biolipid and cholesterol transporter in the brain, and the interaction of βAPP and ApoE within cholesterol-enriched lipid raft membrane domains, especially in the absence of SORL-1, gives rise to an increased generation of Aβ peptides via stimulation of β-amyloid cleavage enzyme (BACE) and presenilin 1 (PS1). The tandem actions of BACE and PS1 are sometimes referred to as the β-γ-secretase signaling pathway, an integral component of the amyloid cascade hypothesis, and known to contribute to Aβ peptide accumulation, neuropathology, and neurodegeneration. Aβ peptides bind directly to ApoE and cholesterol, and both Aβ peptides and βAPP oxidize ApoE-cholesterol to form the proapoptotic neurotoxic oxysterol 7β-hydroxycholesterol (7β-HC) or 24S hydroxycholesterol (24S-HC) via the action of CYP46A1 (–). 24S-HC, highly enriched in the human CNS, is membrane permeable and is associated with amyloidogenesis and AD pathology (). The actions of DHA or NPD1 on CYP46A1 and oxidation of cholesterol to 7β-HC or 24S-HC are not well understood. Current and emerging pharmaceutical strategies aim at the modulation of secretase activities through the actions of SALA to favor the more neurotrophic βAPP-cleavage signaling pathways (upper pathways) over the neurotoxic, amyloidogenic BACE-PS1 β-γ-secretase pathways (lower pathways; 50). The therapeutic use of statins, 3-hydroxy-3-methylglutaryl-coenzyme A reductase inhibitors, that lower serum cholesterol has also been shown to reduce Aβ peptide abundance in in vitro models of AD using human brain cell primary cultures and in some clinical trials, and large phase III studies are currently in progress (–). The interactions of DHA and NPD1 with SALA drugs or statins are not well understood; however, early clinical trials using DHA and antioxidants together as enhancers of cognition in aged patients showed synergistic beneficial effects (,,).

Automatic matches of the figure's words to Homo sapiens gene names (unchecked): SORL1, APOE, ADAM10, ACY1
